Relations of Homo sapiens RNU6-853P in Comparative Toxicogenomics Database, through Pathway Commons

RNU6-853P is affected by herbicide [PMID 28711546].